ATP5MK (up-regulated during skeletal muscle growth 5 homolog (mouse))
Signalling relations curated in SPIKE. Organism: Homo sapiens.

Interacts with: UBQLN4 (IP) [PMID 16713569]; RAB5IF (Y2H) [PMID 17145710, 17353931]; ADRM1 (IP) [PMID 16990800]; TSC22D1 (Y2H) [PMID 17145710, 17353931]